Organism: Nitratidesulfovibrio vulgaris (strain DP4) (Desulfovibrio vulgaris)

Sub-pathway: acetyl-CoA from acetate
Step 1 of 2: Acetate kinase, gene ackA (Dvul_0343), UniProt A1VAA0, EC 2.7.2.1
  acetate + ATP = acetyl phosphate + ADP [RHEA:11352]
  Cofactors: Mg(2+), Mn(2+)
  Location: Cytoplasm
  Evidence for the pathway: by sequence model

Pathway: acetyl-CoA biosynthesis (metabolic intermediate biosynthesis) in Nitratidesulfovibrio vulgaris (strain DP4) (Desulfovibrio vulgaris).
